# BRLF1+UBB
Organism: Homo sapiens
Identifier: complex of P03209_P0CG47

Regulation collected from pathway and interaction resources:
1. ADRM1+PSMA1+PSMA2+PSMA3+PSMA4+PSMA5+PSMA6+PSMA7+PSMB1+PSMB2+PSMB3+PSMB4+PSMB5+PSMB6+PSMB7+PSMC1+PSMC2+PSMC3+PSMC4+PSMC5+PSMC6+PSMD1+PSMD11+PSMD12+PSMD13+PSMD14+PSMD2+PSMD3+PSMD4+PSMD6+PSMD7+PSMD8+SEM1 complex inhibits BRLF1+UBB [SIGNOR; PMID 15571818]